Drug: Phenbutazone sodium glycerate (USAN)
KEGG drug D05451

## Properties
Formula: C19H19N2O2. C3H8O3. Na
Exact mass: 422.1818
Mol weight: 422.45

## Efficacy
Anti-inflammatory, COX inhibitor

## Targets
PTGS1 (COX1)
PTGS2 (COX2)

## Pathways of the targets
Arachidonic acid metabolism (hsa00590)

## Class
Anti-inflammatory
DG01504  Nonsteroidal anti-inflammatory drug (NSAID)
DG01947  Anti-inflammatory drug, pyrazolone
DG01949  Anti-inflammatory drug, phenylbutazone

## Classification
Drug groups > Anti-inflammatory > DG01504  Nonsteroidal anti-inflammatory drug (NSAID) > DG01947  Anti-inflammatory drug, pyrazolone > DG01949  Anti-inflammatory drug, phenylbutazone
Target-based classification of drugs > Enzymes > Oxidoreductases (EC1) > Prostaglandin synthase > PTGS1 (COX1)
Target-based classification of drugs > Enzymes > Oxidoreductases (EC1) > Prostaglandin synthase > PTGS2 (COX2)

## Comment
Nonsteroidal anti-inflammatory drug (NSAID)
Pyrazolone derivative, phenylbutazone type

## Cross-references
CAS: 34214-49-8
PubChem: 47207120
LigandBox: D05451
